# TNF pathway
Organism: Homo sapiens
Source: SignaLink pathway

Members (11):
- BAD, BCL2L1, CREB1, FOXO1, FOXO3, MAP3K7, NRAS, RPS6KA1, SOS1, TP53, TRAF2